CCL signalling
Organism: Homo sapiens
Source: CellChatDB v2

Ligand -> receptor pairs (+ joins subunits):
CCL5 -> CCR1 (secreted signaling; KEGG: hsa04060)
CCL3 -> CCR1 (secreted signaling; KEGG: hsa04060)
CCL3L1 -> CCR1 (secreted signaling; KEGG: hsa04060)
CCL3L3 -> CCR1 (secreted signaling; KEGG: hsa04060)
CCL8 -> CCR1 (secreted signaling; KEGG: hsa04060)
CCL7 -> CCR1 (secreted signaling; KEGG: hsa04060)
CCL13 -> CCR1 (secreted signaling; KEGG: hsa04060)
CCL14 -> CCR1 (secreted signaling; KEGG: hsa04060)
CCL15 -> CCR1 (secreted signaling; KEGG: hsa04060)
CCL16 -> CCR1 (secreted signaling; KEGG: hsa04060)
CCL23 -> CCR1 (secreted signaling; KEGG: hsa04060)
CCL8 -> CCR2 (secreted signaling; KEGG: hsa04060)
CCL7 -> CCR2 (secreted signaling; KEGG: hsa04060)
CCL2 -> CCR2 (secreted signaling; KEGG: hsa04060)
CCL27 -> CCR2 (secreted signaling; KEGG: hsa04060)
CCL5 -> CCR3 (secreted signaling; KEGG: hsa04060)
CCL7 -> CCR3 (secreted signaling; KEGG: hsa04060)
CCL11 -> CCR3 (secreted signaling; KEGG: hsa04060)
CCL24 -> CCR3 (secreted signaling; KEGG: hsa04060)
CCL26 -> CCR3 (secreted signaling; KEGG: hsa04060)
CCL28 -> CCR3 (secreted signaling; KEGG: hsa04060)
CCL27 -> CCR3 (secreted signaling; KEGG: hsa04060)
CCL17 -> CCR4 (secreted signaling; KEGG: hsa04060)
CCL22 -> CCR4 (secreted signaling; KEGG: hsa04060)
CCL5 -> CCR4 (secreted signaling; KEGG: hsa04060)
CCL4 -> CCR5 (secreted signaling; KEGG: hsa04060)
CCL5 -> CCR5 (secreted signaling; KEGG: hsa04060)
CCL3 -> CCR5 (secreted signaling; KEGG: hsa04060)
CCL20 -> CCR6 (secreted signaling; KEGG: hsa04060)
CCL19 -> CCR7 (secreted signaling; KEGG: hsa04060)
CCL21 -> CCR7 (secreted signaling; KEGG: hsa04060)
CCL19 -> ACKR4 (secreted signaling; KEGG: hsa04060)
CCL21 -> ACKR4 (secreted signaling; KEGG: hsa04060)
CCL1 -> CCR8 (secreted signaling; KEGG: hsa04060)
CCL25 -> CCR9 (secreted signaling; KEGG: hsa04060)
CCL25 -> ACKR4 (secreted signaling; KEGG: hsa04060)
CCL28 -> CCR10 (secreted signaling; KEGG: hsa04060)
CCL27 -> CCR10 (secreted signaling; KEGG: hsa04060)
CCL1 -> ACKR4 (secreted signaling; KEGG: hsa04060)
CCL13 -> ACKR4 (secreted signaling; PMID 26740381)
CCL8 -> ACKR4 (secreted signaling; PMID 26740381)
CCL1 -> ACKR1 (secreted signaling; PMID 26740381)
CCL2 -> ACKR1 (secreted signaling; PMID 26740381)
CCL5 -> ACKR1 (secreted signaling; PMID 26740381)
CCL8 -> ACKR1 (secreted signaling; PMID 26740381)
CCL13 -> ACKR1 (secreted signaling; PMID 26740381)
CCL14 -> ACKR1 (secreted signaling; PMID 26740381)
CCL16 -> ACKR1 (secreted signaling; PMID 26740381)
CCL18 -> ACKR1 (secreted signaling; PMID 26740381)
CCL2 -> ACKR2 (secreted signaling; PMID 26740381)
CCL3 -> ACKR2 (secreted signaling; PMID 26740381)
CCL3L1 -> ACKR2 (secreted signaling; PMID 26740381)
CCL4 -> ACKR2 (secreted signaling; PMID 26740381)
CCL5 -> ACKR2 (secreted signaling; PMID 26740381)
CCL7 -> ACKR2 (secreted signaling; PMID 26740381)
CCL8 -> ACKR2 (secreted signaling; PMID 26740381)
CCL7 -> ACKR1 (secreted signaling; PMID 26740381)
CCL11 -> ACKR1 (secreted signaling; PMID 26740381)
CCL11 -> ACKR2 (secreted signaling; PMID 26740381)
CCL13 -> ACKR2 (secreted signaling; PMID 26740381)
CCL22 -> ACKR2 (secreted signaling; PMID 26740381)
CCL24 -> ACKR2 (secreted signaling; PMID 26740381)
CCL26 -> ACKR2 (secreted signaling; PMID 26740381)
CCL17 -> ACKR1 (secreted signaling; PMID 26740381)
CCL14 -> ACKR2 (secreted signaling; PMID 26740381)
CCL17 -> ACKR2 (secreted signaling; PMID 26740381)

Ligand-side genes: CCL1 (C-C motif chemokine 1); CCL11 (Eotaxin); CCL13 (C-C motif chemokine 13); CCL14 (C-C motif chemokine 14); CCL15 (C-C motif chemokine 15); CCL16 (C-C motif chemokine 16); CCL17 (C-C motif chemokine 17); CCL18 (C-C motif chemokine 18); CCL19 (C-C motif chemokine 19); CCL2 (C-C motif chemokine 2); CCL20 (C-C motif chemokine 20); CCL21 (C-C motif chemokine 21); CCL22 (C-C motif chemokine 22); CCL23 (C-C motif chemokine 23); CCL24 (C-C motif chemokine 24); CCL25 (C-C motif chemokine 25); CCL26 (C-C motif chemokine 26); CCL27 (C-C motif chemokine 27); CCL28 (C-C motif chemokine 28); CCL3 (C-C motif chemokine 3); CCL3L1 (C-C motif chemokine 3-like 1); CCL3L3; CCL4 (C-C motif chemokine 4); CCL5 (C-C motif chemokine 5); CCL7 (C-C motif chemokine 7); CCL8 (C-C motif chemokine 8)
Receptor genes: ACKR1 (Atypical chemokine receptor 1); ACKR2 (Atypical chemokine receptor 2); ACKR4 (Atypical chemokine receptor 4); CCR1 (C-C chemokine receptor type 1); CCR10 (C-C chemokine receptor type 10); CCR2 (C-C chemokine receptor type 2); CCR3 (C-C chemokine receptor type 3); CCR4 (C-C chemokine receptor type 4); CCR5 (C-C chemokine receptor type 5); CCR6 (C-C chemokine receptor type 6); CCR7 (C-C chemokine receptor type 7); CCR8 (C-C chemokine receptor type 8); CCR9 (C-C chemokine receptor type 9)